decabromodiphenyl ethane
Homo sapiens, Comparative Toxicogenomics Database, MeSH C491509

Decabromodiphenyl ethane results in decreased expression of mRNA:
- TTR (PMID 35998411)

Interactions in context:
- decabromodiphenyl ethane inhibits the reaction [[TTR protein binds to APP protein] which results in increased abundance of APP protein] (PMID 35998411)
- [Industrial Waste results in increased abundance of decabromodiphenyl ethane] which results in increased expression of THRB mRNA (PMID 31454572)

Effects on cell and tissue processes:
- [decabromodiphenyl ethane results in increased positive regulation of thyroid hormone generation] which results in increased abundance of Thyroxine, in Serum (PMID 31627134)
- [decabromodiphenyl ethane results in increased positive regulation of thyroid hormone generation] which results in increased abundance of Triiodothyronine, in Serum (PMID 31627134)
- decabromodiphenyl ethane affects short-chain fatty acid metabolic process, in Colon (PMID 35961412)
- [decabromodiphenyl ethane affects short-chain fatty acid metabolic process] which affects the abundance of Acetic Acid, in Colon (PMID 35961412)
- [decabromodiphenyl ethane affects short-chain fatty acid metabolic process] which affects the abundance of Butyric Acid, in Colon (PMID 35961412)
- [decabromodiphenyl ethane affects short-chain fatty acid metabolic process] which affects the abundance of propionic acid, in Colon (PMID 35961412)
